Organism: Yersinia pestis bv. Antiqua (strain Antiqua)

Sub-pathway: S-methyl-5-thio-alpha-D-ribose 1-phosphate from S-methyl-5'-thioadenosine (hydrolase route)
Step 1 of 2: 5'-methylthioadenosine/S-adenosylhomocysteine nucleosidase, gene mtnN (YPA_2883), UniProt Q1C3X7, EC 3.2.2.9
  S-adenosyl-L-homocysteine + H2O = S-(5-deoxy-D-ribos-5-yl)-L-homocysteine + adenine [RHEA:17805]
  S-methyl-5'-thioadenosine + H2O = 5-(methylsulfanyl)-D-ribose + adenine [RHEA:13617]
  5'-deoxyadenosine + H2O => 5-deoxy-D-ribose + adenine [RHEA:29859]
  Function: Catalyzes the irreversible cleavage of the glycosidic bond in both 5'-methylthioadenosine (MTA) and S-adenosylhomocysteine (SAH/AdoHcy) to adenine and the corresponding thioribose, 5'-methylthioribose and S-ribosylhomocysteine, respectively. Also cleaves 5'-deoxyadenosine, a toxic by-product of radical S-adenosylmethionine (SAM) enzymes, into 5-deoxyribose and adenine. Thus, is required for in vivo function of the radical SAM enzymes biotin synthase and lipoic acid synthase, that are inhibited by 5'-deoxyadenosine accumulation.
  Evidence for the pathway: by sequence model

Pathway: L-methionine biosynthesis via salvage pathway (amino-acid biosynthesis) in Yersinia pestis bv. Antiqua (strain Antiqua).
